Pathway figure: Circadian rhythms are driven by a vast network of oscillators regulated by multiple interconnected feedback loops that, in turn, synchronize the entire organism
Paper: Circadian and Metabolic Effects of Light: Implications in Weight Homeostasis and Health. Santiago A. Plano, et al. Front Neurol. 2017;8:558. PMC5653694, F1
Possible Homo sapiens genes, matched automatically to the figure's text: MPO, ARC, REST

Caption: Circadian rhythms are driven by a vast network of oscillators regulated by multiple interconnected feedback loops that, in turn, synchronize the entire organism. Here, we show a simplified system with three interconnected components: the hypothalamus, brain stem/spinal cord, and the periphery (including behavioral rhythms as feeding/fasting and activity/rest). In the hypothalamus, the suprachiasmatic nucleus (SCN) sends synchronizing signals to different hypothalamic areas such as the medial preoptic (MPO), paraventricular (PVN), dorsomedial (DMH), and the arcuate (ARC) nuclei. All these are interconnected and send feedback information to the SCN. In addition, PVN efferences connect to two main endocrine outputs: (1) a polysynaptic pathway relaying in the superior cervical ganglion (SCG) which controls the production and release of melatonin from the pineal gland via its sympathetic innervation and (2) the secretion of corticotrophin-releasing hormone, acting on the pituitary for the release of adrenocorticotropic hormone (HPA axis) and controlling adrenal glucocorticoids (corticosterone in rodents). The SCN exert a circadian control on PVN outputs for most autonomic nervous system (ANS) functions, driven at the brain stem/medulla through parasympathetic motoneurons in the vagal dorsal motor nucleus (DMV), and by sympathetic motoneurons in the intermediolateral column (IML). The nucleus tractus solitarius (NTS) acts as an integrative center for signals coming from the hypothalamus, peripheral ANS reflexes transmitted to the DMN and the IML, and feedback to the hypothalamus (not shown). Blood-borne factors like glucose, feeding/fasting regulatory hormones and, factors derived from physical exercise, can modulate circadian rhythms at peripheral organs, as well as regulate the ANS feedback to the hypothalamus.
